MNXR114941: p-anisic O-demethylase

Reaction: formaldehyde (MNXM1364673) + 4-hydroxybenzoate (MNXM164) + Acceptor (MNXM8975) + H2O (WATER) = 4-methoxybenzoate (MNXM3183) + a reduced two electron carrier (MNXM36) + O2 (MNXM735438)
Not balanced or not checked.
Compounds:
- formaldehyde (MNXM1364673; chebi:16842), CH2O, charge 0, SMILES [H]C([H])=O
- 4-hydroxybenzoate (MNXM164; chebi:17879), C7H5O3, charge -1, SMILES O=C([O-])C1=CC=C(O)C=C1
- Acceptor (MNXM8975; keggC:C00028)
- H2O (WATER; mnx:WATER), H2O, charge 0, SMILES [H]O[H]
- 4-methoxybenzoate (MNXM3183; chebi:16639), C8H7O3, charge -1, SMILES COC1=CC=C(C(=O)[O-])C=C1
- a reduced two electron carrier (MNXM36; metacycM:Donor-H2), H4*, charge 0, SMILES [H][*]([H])([H])[H]
- O2 (MNXM735438; chebi:15379), O2, charge 0, SMILES O=O
EC numbers: 1.14.99.15 (4-methoxybenzoate monooxygenase (O-demethylating))

The same reaction in each source database:
- MetaCyc 1.14.99.15-RXN: dioxygen + a reduced two electron carrier + 4-methoxybenzoate => H2O + an oxidized electron carrier + 4-hydroxybenzoate + formaldehyde
- ModelSEED rxn17130 (p-anisic O-demethylase; 1.14.99.15-RXN.c; 4-methoxybenzoate 4-monooxygenase (O-demethylating); 4-methoxybenzoate O-demethylase; 4-methoxybenzoate monooxygenase (O-demethylating); 4-methoxybenzoate,hydrogen-donor:oxygen oxidoreductase (O-demethylating); piperonylate-4-O-demethylase): O2 + 4-Anisic acid + Donor-H2 = H2O + Formaldehyde + 4-Hydroxybenzoate + Acceptor
